Psmd1: innate immunity interactions
Curated in InnateDB. Organism: Mus musculus.

- Eed interacts with Psmd1 (physical association). coimmunoprecipitation, stem cell, embryo, PMID 24457600; affinity chromatography technology, PMID 24457600